Disease: Zollinger-Ellison syndrome
KEGG disease H01522
Category: Endocrine and metabolic disease

Zollinger-Ellison syndrome (ZES) is a rare endocrinopathy caused by tumors of the pancreas and duodenum. These tumors, called gastrinomas, release gastrin to produce large amounts of acid that result in severe gastroesophageal peptic ulcer disease and diarrhea. Most ZES cases are sporadic, but about over 20 percent are caused by an inherited genetic disorder called multiple endocrine neoplasia type 1 (MEN1). The clinical presentation is not specific for this disease and there is overlap of symptoms similar to those of a peptic ulcer. The most common symptoms include abdominal pain and diarrhea, sometimes accompanied by heartburn, nausea, and weight loss. Peptic ulceration complicated by bleeding is present in 25% of patients, and is more frequently in patients with sporadic ZES than in those with MEN1. In addition, the gastrinomas may be cancerous. The cancer can be spread to other parts of the body, most commonly to regional lymph nodes and the liver. The treatment of the ZES includes surgical removal and medical management of gastric acid hypersecretion for the prevention of malignant transformation and the genesis of complications.

[Genes]
* MEN1 (menin 1)

[Drugs]
* Cimetidine
* Cimetidine hydrochloride
* Ranitidine hydrochloride
* Famotidine
* Omeprazole
* Omeprazole magnesium
* Pantoprazole sodium
* Lansoprazole
* Rabeprazole sodium
* Esomeprazole magnesium
* Esomeprazole strontium
* Esomeprazole magnesium dihydrate

[Classification]
* Human diseases in ICD-11 classification > 05 Endocrine, nutritional or metabolic diseases > Endocrine diseases > Other disorders of glucose regulation or pancreatic internal secretion > 5A43  Abnormal secretion of gastrin

[Cross-references]
* ICD-11: 5A43.1
* ICD-10: E16.4
* MeSH: D015043
* OMIM: 131100

[References]
* Epelboym I and Mazeh H. Zollinger-Ellison syndrome: classical considerations and current controversies. Oncologist 19:44-50 (2014) PMID:24319020 [description and diagnosis]
* Agarwal SK et al. Germline mutations of the MEN1 gene in familial multiple endocrine neoplasia type 1 and related states. Hum Mol Genet 6:1169-75 (1997) PMID:9215689 [MEN1]
* Gibril F et al. Multiple endocrine neoplasia type 1 and Zollinger-Ellison syndrome: a prospective study of 107 cases and comparison with 1009 cases from the literature. Medicine (Baltimore) 83:43-83 (2004) doi:10.1097/01.md.0000112297.72510.32
